A drug

Properties:
- Source: Platycodon grandiflorum
- Component: Polysaccharide, Polygalacin D, Platycodin A, Platycodin C, Platycodin D, Betulin, Inuline

Efficacy:
- Expectorant

This drug is Platycodon fluidextract (JP19).
KEGG drug D06812

Classification:
- Classification of Japanese OTC drugs > Agents for nervous and sensory systems > 01 Cold remedy (oral use)
- Classification of Japanese OTC drugs > Agents for respiratory organs > 26 Antitussives and expectorants
- Classification of Japanese OTC drugs > Agents for dental and stomatological use > 73 Stomatologic and laryngologic remedies (incl. toche without claims for cough and phlegm)
- Crude drugs > Dicot plants: asterids > Campanulaceae (bellflower family)
- Drugs listed in the Japanese Pharmacopoeia > Crude drugs

Comment:
- Campanulaceae (bellflower family) Platycodon root
- Major component: Platycodin

Cross-references:
- PubChem: 47208463
